arabitol
Salmo salar, Comparative Toxicogenomics Database, MeSH C014999

Effects on cell and tissue processes:
- [Dichlorodiphenyl Dichloroethylene affects cellular carbohydrate metabolic process] which results in decreased abundance of arabitol, in Hepatocytes, Cells, Cultured (PMID 29148584)
